Transcription factor: Myc (Myc proto-oncogene, bHLH transcription factor)
Organism: Mus musculus
Source: TRRUST v2
Content: regulatory links found by sentence-based text mining and checked by hand

Activated targets (15):
- Ca1 (carbonic anhydrase 1): PMID 22609543
- Cad (carbamoyl-phosphate synthetase 2, aspartate transcarbamylase, and dihydroorotase): PMID 9111322, 10567564, 10931841
- Ccnd2 (cyclin D2): PMID 9339900, 10508165
- Cdh1 (cadherin 1): PMID 18519590
- Eif4e (eukaryotic translation initiation factor 4E): PMID 10229202
- Fasl (Fas ligand): PMID 12707336
- Hdac2 (histone deacetylase 2): PMID 20697349
- Hnrnpa1 (heterogeneous nuclear ribonucleoprotein A1): PMID 20010808
- Hnrnpa2b1 (heterogeneous nuclear ribonucleoprotein A2/B1): PMID 20010808
- Nrgn (neurogranin): PMID 21068393
- Odc1 (ornithine decarboxylase, structural 1): PMID 11551968, 7478599, 7729426, 8356088
- Ptma (prothymosin alpha): PMID 9185588, 7729426
- Rhoa (ras homolog family member A): PMID 20383141
- Tert (telomerase reverse transcriptase): PMID 10022128, 15511642, 11562751, 16880523
- Trp53 (transformation related protein 53): PMID 8494784, 10348347, 19086036

Repressed targets (14):
- Bcat1 (branched chain aminotransferase 1, cytosolic): PMID 1340466
- Bcl2 (B cell leukemia/lymphoma 2): PMID 11704823
- Cdkn1a (cyclin dependent kinase inhibitor 1A): PMID 23804320, 24586582
- Cdkn2b (cyclin dependent kinase inhibitor 2B): PMID 24586582
- Cebpd (CCAAT/enhancer binding protein delta): PMID 20426839
- Mir122 (microRNA 122): PMID 24038073
- Mxi1 (MAX interactor 1, dimerization protein): PMID 14716294
- Myc (Myc proto-oncogene, bHLH transcription factor): PMID 14716294
- Ndrg1 (N-myc downstream regulated gene 1): PMID 10381566
- Nfia (nuclear factor I/A): PMID 8474463
- Pdgfrb (platelet derived growth factor receptor, beta polypeptide): PMID 12153142
- Slc11a1 (solute carrier family 11 (proton-coupled divalent metal ion transporters), member 1): PMID 12840021
- Zbtb17 (zinc finger and BTB domain containing 17): PMID 14560010
- Zfp36 (zinc finger protein 36): PMID 22863009

Targets reported both ways (1):
- Slc1a2 (solute carrier family 1 (glial high affinity glutamate transporter), member 2): PMID 24277080

Targets, direction not stated (19):
- Acp5 (acid phosphatase 5, tartrate resistant): PMID 12211441
- Bax (BCL2-associated X protein): PMID 11103792
- Cav1 (caveolin 1, caveolae protein): PMID 11258956
- Ccnb1 (cyclin B1): PMID 11983916
- Cdca7 (cell division cycle associated 7): PMID 15994933
- Cdk4 (cyclin dependent kinase 4): PMID 10688915
- Cdkn2a (cyclin dependent kinase inhibitor 2A): PMID 11062467
- Dkk1 (dickkopf WNT signaling pathway inhibitor 1): PMID 17964517
- Eed (embryonic ectoderm development): PMID 22184065
- Ezh2 (enhancer of zeste 2 polycomb repressive complex 2 subunit): PMID 22184065
- Mir18b (microRNA 18b): PMID 23681229
- Mta1 (metastasis associated 1): PMID 25153068
- Nop56 (NOP56 ribonucleoprotein): PMID 24013231
- Snai1 (snail family zinc finger 1): PMID 18978814
- Suz12 (SUZ12 polycomb repressive complex 2 subunit): PMID 22184065
- Tfam (transcription factor A, mitochondrial): PMID 15988031
- Timp3 (tissue inhibitor of metalloproteinase 3): PMID 7642607
- Trrap (transformation/transcription domain-associated protein): PMID 15876353
- Wnt4 (WNT family member 4): PMID 15964998
